A compound

## Properties
Formula: C3H4O2
Exact mass: 72.0211
Mol weight: 72.06

Name of this compound: Malonaldehyde
KEGG compound C19440
Also called: Malondialdehyde

## Cross-references
CAS: 542-78-9
PubChem: 124490112
PDB-CCD: MDD[PDBj]
